Quantitative proteomics by amino acid labeling identifies novel NHR-49 regulated proteins in C. elegans
Quantitative proteomics by amino acid labeling identifies novel NHR-49 regulated proteins in C. elegans. Julius Fredens, et al. Worm. 2012 Jan 1;1(1):66-71. PMC3670175, F1

Figure 1. Downregulation of nhr-49 by RNAi affects the abundance of proteins involved in fatty acid metabolism. Stable amino acid labeling and quantitative proteomics was use to identify the differentially expressed proteins in L4 stage nematodes treated with nhr-49 RNAi compared with empty vector controls. Among the regulated proteins, enzymes involved in fatty acid metabolism, especially peroxisomal β-oxidation, are significantly overrepresented. The indicated protein is known or predicted, based on sequence homology to yeast or mouse orthologs, to be involved in the indicated biochemical pathway. Green and red indicate proteins that become less and more abundant, respectively, in response to RNAi mediated knock down of nhr-49.

Possible Homo sapiens genes, matched automatically to the figure's text: ACOX1, FAT1, FAT2
